Methionine metabolism in Acetobacter fabarum
Subsystem of Ankrah2021 - Genome scale metabolic model of Drosophila gut microbe Acetobacter fabarum (BioModels MODEL2002040002), a genome-scale metabolic model of Acetobacter fabarum. It holds 3 reactions and 4 genes.

1. L-methionine-S-oxide reductase, EC 1.8.4.11
   L-Methionine Sulfoxide + Reduced thioredoxin → H2O + L-Methionine + Oxidized thioredoxin  (cytoplasm)
   Genes: HK20_01675 and HK20_08065

2. Methionine adenosyltransferase, EC 2.5.1.6
   ATP + H2O + L-Methionine → S-Adenosyl-L-methionine + Phosphate + Diphosphate  (cytoplasm)
   Genes: HK20_03310

3. S-adenosylhomocysteine nucleosidase, EC 3.2.2.9
   S-Adenosyl-L-homocysteine + H2O → Adenine + S-Ribosyl-L-homocysteine  (cytoplasm)
   Genes: HK20_03735